Organism: Homo sapiens
Assembly: Heterodimer

Components:
- zinc(2+) (CHEBI:29105), 2 copies
- ZFYVE26 (Zinc finger FYVE domain-containing protein 26, UniProt Q68DK2), 1 copy
- SPG11 (Spatacsin, UniProt Q96JI7), 1 copy

Disease: Spastic paraplegia 15, autosomal recessive (SPG15) [270700]: An autosomal recessive neurodegenerative disorder characterized by progressive spasticity primarily affecting the lower limbs. It is a complex form of spastic paraplegia, associated with other neurologic dysfunction, including variable mental retardation, hearing and visual defects, and thin corpus callosum.; Spastic paraplegia 11, autosomal recessive (SPG11) [604360]: Hereditary spastic paraplegia (SPG or HSP) is characterized by progressive weakness and spasticity of the lower limbs due to degeneration of corticospinal axons. SPG11 is a form of complicated SPG, in that it has neurologic features in addition to spasticity.; Amyotrophic lateral sclerosis 5, juvenile (ALS5) [602099]: A neurodegenerative disorder characterized by onset of upper and lower motor neuron signs before age 25. Affected individuals have progressive spasticity of limb and facial muscles associated with distal amyotrophy. The disorder is slowly progressive, with cases of prolonged survival of more than 3 decades.; Charcot-Marie-Tooth disease, axonal, 2X (CMT2X) [616668]: An autosomal recessive, slowly progressive, axonal peripheral sensorimotor neuropathy characterized by lower limb muscle weakness and atrophy associated with distal sensory impairment and gait difficulties. Some patients also have involvement of the upper limbs. Onset usually occurs in the first 2 decades of life, although later onset can also occur.
PDB structures: 8YAD
EMDB maps: EMD-39096
Evidence: physical interaction evidence used in manual assertion (ECO:0000353); intact:EBI-64044551
References: PMID 40175557, PMID 25365221

Complex: Spastizin-spatacsin complex
Complex Portal accession: CPX-26503
Also called: SPG11-SPG15 complex

Essential in the formation of lysosomal tubulation and autophagic lysosome reformation. Binds to the AP-5 adaptor complex (CPX-5181) to drive membrane remodelling of auto-lysosomal tubules. ZFYVE26 is thought to be required for SPG11 localization to the late endosome and lysosome membrane.

Properties: W-shaped complex, intertwined head-to-head and formed upon the alpha-solenoid domain of ZFYVE26 binding to the alpha-solenoid domain of SPG11 in a parallel fashion.

Gene Ontology: lysosome (GO:0005764); late endosome (GO:0005770); lysosomal membrane organization (GO:0097212); membrane bending (GO:0097753)